EC 3.5.2.6: beta-lactamase (BRENDA) (part 43 of 44)
Reaction: A beta-lactam + H2O = a substituted beta-amino acid

Names used (continued):
- IMP-type metallo-beta-lactamase; Pseudomonas aeruginosa [Miyajima 2008]
- IND-5; Chryseobacterium indologenes [Perilli 2006]
- KHM-1; Citrobacter freundii [Sekiguchi 2008]
- KLUA-9; Kluyvera ascorbata [Rodriguez 2007]
- KPC beta-lactamase; pBR322 based IG-lambda expression vector [Hanes 2009]
- KPC-2; Klebsiella pneumoniae [Khan 2014]
- KPC-2 beta-lactamase; plasmid pBC [Papp-Wallace 2010]
- KPC-3; Escherichia coli [Alba 2005]
- L1; Stenotrophomonas maltophilia [Garrity 2004]
- L1 beta-lactamase; Stenotrophomonas maltophilia [Hu 2008b]
- L1 metallo-beta-lactamase; Stenotrophomonas maltophilia [Simm 2005, Nauton 2008]
- L2 beta-lactamase; Stenotrophomonas maltophilia [Hu 2008b, Hu 2009b]
- LHK-5; Laribacter hongkongensis [Lau 2005]
- LUT-1 beta-lactamase; Pseudomonas luteola [Doublet 2010]
- M19; Morganella morganii subsp. morganii [Power 2006]
- M29; Morganella morganii subsp. morganii [Power 2006]
- M37; Morganella morganii subsp. morganii [Power 2006]
- MacQ; Acidovorax sp. MR-S7 [Kusada 2017]
- MbetaL; Pseudomonas aeruginosa, Aeromonas veronii bv. sobria [Marchiaro 2007, Garza-Ramos 2008, Sharma 2008]
- mbetal L1; Escherichia coli [Hu 2009a]
- MBL; Chryseobacterium indologenes, Klebsiella pneumoniae, Pseudomonas aeruginosa, Enterobacter cloacae, Pseudomonas putida, Serratia marcescens, Acinetobacter sp., Pectobacterium carotovorum, Acinetobacter baumannii, Escherichia coli, Aliivibrio salmonicida [Perilli 2006, Kontou 2007, Li 2008, Juan 2008, Edalucci 2008, Cardoso 2008, Chao 2008, Miyajima 2008, Samuelsen 2008a, Picao 2008, Cheng 2008, Garcia-Saez 2008, Stoczko 2008, Samuelsen 2008b, Makena 2015, Kristiansen 2015, Gangadharappa 2019]
- metagenome-derived family VIII carboxylesterase; uncultured bacterium [Cha 2016]
- metallo-beta -lactamase; Serratia marcescens [Kurosaki 2006]
- metallo-beta-L-lactamase; Pseudomonas aeruginosa [Quinteira 2005]
- metallo-beta-lactamase; Aeromonas hydrophila, Enterobacter cloacae, Pseudomonas aeruginosa, Pseudomonas putida, Chryseobacterium indologenes, Klebsiella pneumoniae, Serratia marcescens, Acinetobacter sp., Pectobacterium carotovorum, Citrobacter freundii, Bacillus cereus, Aeromonas veronii bv. sobria, Pseudomonas otitidis, Aliivibrio salmonicida [Sharma 2005, Gacar 2005, Luzzaro 2004, Poirel 2006, Horsfall 2007, Perilli 2006, Marchiaro 2007, Kontou 2007, Garza-Ramos 2008, Li 2008, Juan 2008, Takeda 2008, Bedenic 2008, Edalucci 2008, Motoshima 2008, Pena 2008, Cardoso 2008, Koh 2008, Yakupogullari 2008, Samuelsen 2008a, Picao 2008, Cheng 2008, Tsuchimochi 2008, Garcia-Saez 2008, Stoczko 2008]
- metallo-beta-lactamase; further papers [Samuelsen 2008b, Sekiguchi 2008, Bebrone 2008, Llarrull 2008, Sharma 2008, Badarau 2008, Borgianni 2015, Aitha 2014, Kristiansen 2015, Gangadharappa 2019]
- metallo-beta-lactamase BceII; Bacillus cereus [Simm 2005]
- metallo-beta-lactamase BcII; Bacillus cereus [Badarau 2005]
- metallo-beta-lactamase ImiS; Aeromonas veronii [Simm 2005]
- metallo-beta-lactamase IMP-1; Serratia marcescens [Jin 2004, Yamaguchi 2005]
- metallo-beta-lactamase L1; Escherichia coli, Stenotrophomonas maltophilia [Hu 2009a, Hu 2008c]
- metallo-beta-lactamase type 2 (UniProt); Klebsiella pneumoniae [Wei 2015]
- metallo-beta-lactamase VIM-1; Pseudomonas putida [Lombardi 2002]
- metallo-beta-lactamase VIM-2; Pseudomonas aeruginosa [Jin 2004]
- metallo-beta-lactamase VIM-6; Pseudomonas putida [Koh 2008]
- MFO; Mycolicibacterium fortuitum [Sauvage 2006]
- MIR-4 beta-lactamase; Escherichia coli [Wang 2008]
- Mox-1; Klebsiella pneumoniae [Oguri 2014]
- Mox-1 beta-lactamase; Klebsiella pneumoniae [Oguri 2014]
- MSMEG_4455; Mycolicibacterium smegmatis [Bansal 2017]
- NDM; Klebsiella pneumoniae, Acinetobacter baumannii, Escherichia coli [Makena 2015]
- NDM-1; Aeromonas veronii, Stenotrophomonas maltophilia, Klebsiella pneumoniae [Zhang 2014, Makena 2015]
- NDM-10; Klebsiella pneumoniae [Makena 2015]
- NDM-12; Escherichia coli [Makena 2015]
- NDM-2; Acinetobacter baumannii [Makena 2015]
- NDM-3; Escherichia coli [Makena 2015]
- NDM-4; Escherichia coli [Makena 2015]
- NDM-5; Escherichia coli [Makena 2015]
- NDM-6; Escherichia coli [Makena 2015]
- NDM-7; Escherichia coli [Makena 2015]
- NDM-8; Escherichia coli [Makena 2015]
- NDM-9; Klebsiella pneumoniae [Makena 2015]
- New Delhi MbetaL-1; Stenotrophomonas maltophilia [Zhang 2014]
- New Delhi MBL; Klebsiella pneumoniae, Acinetobacter baumannii, Escherichia coli [Makena 2015]
- New Delhi metallo-beta-lactamase; Klebsiella pneumoniae, Acinetobacter baumannii, Escherichia coli [Makena 2015]
- New Delhi metallo-beta-lactamase-1; Aeromonas veronii, Stenotrophomonas maltophilia [Zhang 2014]
- OXA group I; Pseudomonas aeruginosa [Kalai Blagui 2008a]
- OXA group II; Pseudomonas aeruginosa [Kalai Blagui 2008a]
- OXA-1; Escherichia coli, Acinetobacter baumannii [Sun 2003, Leonard 2008, Schneider 2009, Che 2014]
- oxa-1 beta-lactamase; Escherichia coli, Acinetobacter sp., plasmid RGN238 [Leonard 2008, Adediran 2008, Drawz 2010, Che 2014]
- oxa-1 beta-lactamase (class D enzyme); Escherichia coli [Ganta 2009]
- OXA-10; Pseudomonas aeruginosa [Paetzel 2000, Yan 2006]
- OXA-10 beta-lactamase; Pseudomonas aeruginosa [Drawz 2010]
- OXA-10 enzyme; Escherichia coli [Perumal 2008]
- OXA-17; Pseudomonas aeruginosa [Yan 2006]
- OXA-18; Pseudomonas aeruginosa [Kalai Blagui 2008a, Kalai Blagui 2008b]
- OXA-2; Pseudomonas aeruginosa [Garza-Ramos 2008]
- OXA-229; Acinetobacter bereziniae [Bonnin 2012]
- OXA-24; Acinetobacter baumannii [Che 2014]
- OXA-24 beta-lactamase; Acinetobacter baumannii [Che 2014]
- OXA-40; Pseudomonas aeruginosa, Acinetobacter baumannii [Sevillano 2008, Tan 2010]
- OXA-48 carbapenemase; Klebsiella pneumoniae [Docquier 2009]
- Oxa-50; Pseudomonas aeruginosa [Girlich 2004]
- OXA-55; Shewanella algae [Heritier 2004]
- OXA-57; Burkholderia pseudomallei [Keith 2005]
- OXA-63; Brachyspira pilosicoli [Meziane-Cherif 2008]
- OXA-69; Acinetobacter baumannii [Heritier 2005]
- OXA-85; Fusobacterium nucleatum [Voha 2006]
- OXA-type metallo-beta-lactamase; Pseudomonas aeruginosa [Sevillano 2008]
- OXA114 (a class D beta-lactamase); Achromobacter xylosoxidans [Doi 2008]
- Oxacillinase; Escherichia coli, Pseudomonas aeruginosa, Achromobacter xylosoxidans [Sun 2003, Kong 2005, Doi 2008]
- oxycillinase; Acinetobacter baumannii [Heritier 2005]
- P99; Enterobacter cloacae [Huang 2003]
- P99 beta-lactamase; Enterobacter cloacae [Kumar 2004, Bonnefoy 2004, Pelto 2008, Pelto 2010]
- P99 beta-lactamase (class C enzyme); Enterobacter cloacae [Ganta 2009]
- PenA; Burkholderia thailandensis [Yi 2012, Hwang 2014]
- PenB1 beta-lactamase; Burkholderia cenocepacia [Poirel 2009]
- PenB2; Burkholderia cenocepacia [Poirel 2009]
- PenB3; Burkholderia cenocepacia [Poirel 2009]
- PenB4; Burkholderia cenocepacia [Poirel 2009]
- penicillinase; Pseudomonas aeruginosa [Dubois 2008]
- penicillinase I, II (different in substrate specificity, pH and temperature stability, molecular weight); Bacillus sp. (in: Bacteria) [Sunaga 1979]
- PenP; Bacillus licheniformis [Wong 2011]
- PER-1; Pseudomonas aeruginosa [Yakupogullari 2008, Kalai Blagui 2008a]
- PER-2; Salmonella enterica [Ruggiero 2014]
- plasmidic class C beta-lactamase; Klebsiella pneumoniae [Lee 2004]
- POM-1; Pseudomonas otitidis [Borgianni 2015]
- poxB; Pseudomonas aeruginosa [Kong 2005]
- PSE-1; Pseudomonas aeruginosa [Yan 2006, Dubois 2008]
- PSE-4; Pseudomonas aeruginosa [Lim 2001]
- serine beta-lactamase; Escherichia coli, Enterobacter cloacae [Trehan 2001, Curley 2000, Pelto 2008, Adediran 2008]
- SFC-1; Serratia fonticola [Henriques 2004, Fonseca 2007]
- Sfh-I; Serratia fonticola [Fonseca 2011]
- SHV; Pseudomonas aeruginosa [Kalai Blagui 2008a]
- SHV beta-lactamase; Klebsiella pneumoniae [Helfand 2007]

References:
[Sunaga 1979] Sunaga, T.; Akiba, T.; Horikoshi, K. Separation and properties of penicillinase of an alkalophilic Bacillus (1979), Agric. Biol. Chem., 43, 477-480.
[Lim 2001] Lim, D.; Sanschagrin, F.; Passmore, L.; De Castro, L.; Levesque, R.C.; Strynadka, N.C. Insights into the molecular basis for the carbenicillinase activity of PSE-4 beta-lactamase from crystallographic and kinetic studies (2001), Biochemistry, 40, 395-402.
[Trehan 2001] Trehan, I.; Beadle, B.M.; Shoichet, B.K. Inhibition of AmpC beta-lactamase through a destabilizing interaction in the active site (2001), Biochemistry, 40, 7992-7999.
[Kumar 2004] Kumar, S.; Adediran, S.A.; Nukaga, M.; Pratt, R.F. Kinetics of turnover of cefotaxime by the Enterobacter cloacae P99 and GCl beta-lactamases: two free enzyme forms of the P99 beta-lactamase detected by a combination of pre- and post-steady state kinetics (2004), Biochemistry, 43, 2664-2672.
[Curley 2000] Curley, K.; Pratt, R.F. The oxyanion hole in serine beta-lactamase catalysis: interactions of thiono substrates with the active site (2000), Bioorg. Chem., 28, 338-356.
[Garrity 2004] Garrity, J.D.; Carenbauer, A.L.; Herron, L.R.; Crowder, M.W. Metal binding Asp-120 in metallo-beta-lactamase L1 from Stenotrophomonas maltophilia plays a crucial role in catalysis (2004), J. Biol. Chem., 279, 920-927.
[Paetzel 2000] Paetzel, M.; Danel, F.; de Castro, L.; Mosimann, S.C.; Page, M.G.; Strynadka, N.C. Crystal structure of the class D beta-lactamase OXA-10 (2000), Nat. Struct. Biol., 7, 918-925.
[Huang 2003] Huang, W.; Beharry, Z.; Zhang, Z.; Palzkill, T. A broad-spectrum peptide inhibitor of beta-lactamase identified using phage display and peptide arrays (2003), Protein Eng., 16, 853-860.
[Sun 2003] Sun, T.; Nukaga, M.; Mayama, K.; Braswell, E.H.; Knox, J.R. Comparison of beta-lactamases of classes A and D: 1.5-A crystallographic structure of the class D OXA-1 oxacillinase (2003), Protein Sci., 12, 82-91.
[Lee 2004] Lee, S.J.; Kim, J.Y.; Jung, H.I.; Suh, P.G.; Lee, H.S.; Lee, S.H.; Cha, S.S. Crystallization and preliminary X-ray crystallographic analyses of CMY-1 and CMY-10, plasmidic class C beta-lactamases with extended substrate spectrum (2004), Acta Crystallogr. Sect. D, 60, 382-384.
[Sharma 2005] Sharma, N.; Toney, J.H.; Fitzgerald, P.M. Expression, purification, crystallization and preliminary X-ray analysis of Aeromonas hydrophilia metallo-beta-lactamase (2005), Acta Crystallogr. Sect. F, 61, 180-182.
[Heritier 2004] Heritier, C.; Poirel, L.; Nordmann, P. Genetic and biochemical characterization of a chromosome-encoded carbapenem-hydrolyzing ambler class D beta-lactamase from Shewanella algae (2004), Antimicrob. Agents Chemother., 48, 1670-1675.
[Girlich 2004] Girlich, D.; Naas, T.; Nordmann, P. Biochemical characterization of the naturally occurring oxacillinase OXA-50 of Pseudomonas aeruginosa (2004), Antimicrob. Agents Chemother., 48, 2043-2048.
[Henriques 2004] Henriques, I.; Moura, A.; Alves, A.; Saavedra, M.J.; Correia, A. Molecular characterization of a carbapenem-hydrolyzing class A beta-lactamase, SFC-1, from Serratia fonticola UTAD54 (2004), Antimicrob. Agents Chemother., 48, 2321-2324.
[Keith 2005] Keith, K.E.; Oyston, P.C.; Crossett, B.; Fairweather, N.F.; Titball, R.W.; Walsh, T.R.; Brown, K.A. Functional characterization of OXA-57, a class D beta-lactamase from Burkholderia pseudomallei (2005), Antimicrob. Agents Chemother., 49, 1639-1641.
[Lau 2005] Lau, S.K.; Ho, P.L.; Li, M.W.; Tsoi, H.W.; Yung, R.W.; Woo, P.C.; Yuen, K.Y. Cloning and characterization of a chromosomal class C beta-lactamase and its regulatory gene in Laribacter hongkongensis (2005), Antimicrob. Agents Chemother., 49, 1957-1964.
[Heritier 2005] Heritier, C.; Poirel, L.; Fournier, P.E.; Claverie, J.M.; Raoult, D.; Nordmann, P. Characterization of the naturally occurring oxacillinase of Acinetobacter baumannii (2005), Antimicrob. Agents Chemother., 49, 4174-4179.
[Gacar 2005] Gacar, G.G.; Midilli, K.; Kolayli, F.; Ergen, K.; Gundes, S.; Hosoglu, S.; Karadenizli, A.; Vahaboglu, H. Genetic and enzymatic properties of metallo-beta-lactamase VIM-5 from a clinical isolate of Enterobacter cloacae (2005), Antimicrob. Agents Chemother., 49, 4400-4403.
[Quinteira 2005] Quinteira, S.; Sousa, J.C.; Peixe, L. Characterization of In100, a new integron carrying a metallo-{beta}-lactamase and a carbenicillinase, from Pseudomonas aeruginosa (2005), Antimicrob. Agents Chemother., 49, 451-453.
[Alba 2005] Alba, J.; Ishii, Y.; Thomson, K.; Moland, E.S.; Yamaguchi, K. Kinetics study of KPC-3, a plasmid-encoded class A carbapenem-hydrolyzing beta-lactamase (2005), Antimicrob. Agents Chemother., 49, 4760-4762.
[Sauvage 2006] Sauvage, E.; Fonze, E.; Quinting, B.; Galleni, M.; Frere, J.M.; Charlier, P. Crystal structure of the Mycobacterium fortuitum class A beta-lactamase: structural basis for broad substrate specificity (2006), Antimicrob. Agents Chemother., 50, 2516-2521.
[Voha 2006] Voha, C.; Docquier, J.D.; Rossolini, G.M.; Fosse, T. Genetic and biochemical characterization of FUS-1 (OXA-85), a narrow-spectrum class D beta-lactamase from Fusobacterium nucleatum subsp. polymorphum (2006), Antimicrob. Agents Chemother., 50, 2673-2679.
[Power 2006] Power, P.; Galleni, M.; Ayala, J.A.; Gutkind, G. Biochemical and molecular characterization of three new variants of AmpC beta-lactamases from Morganella morganii (2006), Antimicrob. Agents Chemother., 50, 962-967.
[Simm 2005] Simm, A.M.; Loveridge, E.J.; Crosby, J.; Avison, M.B.; Walsh, T.R.; Bennett, P.M. Bulgecin A: a novel inhibitor of binuclear metallo-beta-lactamases (2005), Biochem. J., 387, 585-590.
[Badarau 2005] Badarau, A.; Llinas, A.; Laws, A.P.; Damblon, C.; Page, M.I. Inhibitors of metallo-beta-lactamase generated from beta-lactam antibiotics (2005), Biochemistry, 44, 8578-8589.
[Jin 2004] Jin, W.; Arakawa, Y.; Yasuzawa, H.; Taki, T.; Hashiguchi, R.; Mitsutani, K.; Shoga, A.; Yamaguchi, Y.; Kurosaki, H.; Shibata, N.; Ohta, M.; Goto, M. Comparative study of the inhibition of metallo-beta-lactamases (IMP-1 and VIM-2) by thiol compounds that contain a hydrophobic group (2004), Biol. Pharm. Bull., 27, 851-856.
[Luzzaro 2004] Luzzaro, F.; Endimiani, A.; Docquier, J.D.; Mugnaioli, C.; Bonsignori, M.; Amicosante, G.; Rossolini, G.M.; Toniolo, A. Prevalence and characterization of metallo-beta-lactamases in clinical isolates of Pseudomonas aeruginosa (2004), Diagn. Microbiol. Infect. Dis., 48, 131-135.
[Kong 2005] Kong, K.F.; Jayawardena, S.R.; Del Puerto, A.; Wiehlmann, L.; Laabs, U.; Tuemmler, B.; Mathee, K. Characterization of poxB, a chromosomal-encoded Pseudomonas aeruginosa oxacillinase (2005), Gene, 358, 82-92.
[Bonnefoy 2004] Bonnefoy, A.; Dupuis-Hamelin, C.; Steier, V.; Delachaume, C.; Seys, C.; Stachyra, T.; Fairley, M.; Guitton, M.; Lampilas, M. In vitro activity of AVE1330A, an innovative broad-spectrum non-beta-lactam beta-lactamase inhibitor (2004), J. Antimicrob. Chemother., 54, 410-417.
[Yamaguchi 2005] Yamaguchi, Y.; Kuroki, T.; Yasuzawa, H.; Higashi, T.; Jin, W.; Kawanami, A.; Yamagata, Y.; Arakawa, Y.; Goto, M.; Kurosaki, H. Probing the role of Asp-120(81) of metallo-beta-lactamase (IMP-1) by site-directed mutagenesis, kinetic studies, and X-ray crystallography (2005), J. Biol. Chem., 280, 20824-20832.
[Poirel 2006] Poirel, L.; Cabanne, L.; Collet, L.; Nordmann, P. Class II transposon-borne structure harboring metallo-beta-lactamase gene blaVIM-2 in Pseudomonas putida. (2006), Antimicrob. Agents Chemother., 50, 2889-2891.
[Lombardi 2002] Lombardi, G.; Luzzaro, F.; Docquier, J.D.; Riccio, M.L.; Perilli, M.; Coli, A.; Amicosante, G.; Rossolini, G.M.; Toniolo, A. Nosocomial infections caused by multidrug-resistant isolates of Pseudomonas putida producing VIM-1 metallo-beta-lactamase. (2002), J. Clin. Microbiol., 40, 4051-4055.
[Horsfall 2007] Horsfall, L.E.; Garau, G.; Lienard, B.M.; Dideberg, O.; Schofield, C.J.; Frere, J.M.; Galleni, M. Competitive inhibitors of the CphA metallo-beta-lactamase from Aeromonas hydrophila (2007), Antimicrob. Agents Chemother., 51, 2136-2142.
[Perilli 2006] Perilli, M.; Caporale, B.; Celenza, G.; Pellegrini, C.; Docquier, J.D.; Mezzatesta, M.; Rossolini, G.M.; Stefani, S.; Amicosante, G. Identification and characterization of a new metallo-beta-lactamase, IND-5, from a clinical isolate of Chryseobacterium indologenes (2006), Antimicrob. Agents Chemother., 51, 2988-2990.
[Fonseca 2007] Fonseca, F.; Sarmento, A.C.; Henriques, I.; Samyn, B.; van Beeumen, J.; Domingues,P.; Domingues, M.R.; Saavedra, M.J.; and Correia, A. Biochemical characterization of SFC-1, a class A carbapenem-hydrolyzing beta-lactamase (2007), Antimicrob. Agents Chemother., 51, 4512-4514.
[Meziane-Cherif 2008] Meziane-Cherif, D.; Lambert, T.; Dupechez, M.; Courvalin, P.; Galimand, M. Genetic and biochemical characterization of OXA-63, a new class D beta lactamase from Brachyspira pilosicoli BM4442 (2008), Antimicrob. Agents Chemother., 52, 1264-1268.
[Doi 2008] Doi, Y.; Poirel, L.; Paterson, D.L.; Nordmann, P. Characterization of a naturally occurring class D beta-lactamase from Achromobacter xylosoxidans (2008), Antimicrob. Agents Chemother., 52, 1952-1956.
[Marchiaro 2007] Marchiaro, P.; Tomatis, P.E.; Mussi, M.A.; Pasteran, F.; Viale, A.M; Limansky, A.S.; Vila, A.J. Biochemical characterization of metallo-beta-lactamase VIM-11 from a Pseudomonas aeruginosa clinical strain (2007), Antimicrob. Agents Chemother., 52, 2250-2252.
[Kontou 2007] Kontou, M.; Pournaras, S.; Kristo, I.; Ikonomidis, A.; Maniatis, A.N.; Stathopoulos, C. Molecular cloning and biochemical characterization of VIM-12, a novel hybrid VIM-1/VIM-2 metallo-beta-lactamase from a Klebsiella pneumoniae clinical isolate, reveal atypical substrate specificity (2007), Biochemistry, 46, 13170-13178.
[Helfand 2007] Helfand, M.S.; Taracila, M.A.; Totir, M.A.; Bonomo, R.A.; Buynak, J.D.; van den Akker, F.; Carey, P.R. Raman crystallographic studies of the intermediates formed by Ser130Gly SHV, a beta-lactamase that confers resistance to clinical inhibitors (2007), Biochemistry, 46, 8689-8699.
[Kurosaki 2006] Kurosaki, H.; Yamaquchi, Y.; Yasuzawa, H.; Jin, W.; Yamagata, Y.; Arakawa, Y. Probing, inhibition, and crystallographic characterization of metallo-beta -lactamase (IMP-1) with fluorescent agents containing dansyl and thiol groups (2006), ChemMedChem, 1, 969-972.
[Rodriguez 2007] Rodriguez, M.M.; Power, P.; Bauvois, C.; Di Conza, J.; Ayala, J.A.; Galleni, M.; Gutkind, G. Characterisation of KLUA-9, a beta-lactamase from extended-spectrum cephalosporin-susceptible Kluyvera ascorbata, and genetic organisation of blaKLUA-9 (2007), Int. J. Antimicrob. Agents, 29, 332-337.
[Yan 2006] Yan, J.J.; Hsueh, P.R.; Lu, J.J.; Chan, F.Y.; Ko, W.C.; Wu, J.J. Characterization of acquired beta-lactamases and their genetic support in multidrug-resistant Pseudomonas aeruginosa isolates in Taiwan: the prevalence of unusual integrons (2006), J. Antimicrob. Chemother., 58, 530-536.
[Nauton 2008] Nauton, L.; Kahn, R.; Garau, G.; Hernandez, J.F.; Dideberg, O. Structural insights into the design of inhibitors for the L1 metallo-beta-lactamase from Stenotrophomonas maltophilia (2008), J. Mol. Biol., 375, 257-269.
[Garza-Ramos 2008] Garza-Ramos, U.; Morfin-Otero, R.; Sader, H.S.; Jones, R.N.; Hernández, E.; Rodriguez-Noriega, E.; Sanchez, A.; Carrillo, B.; Esparza-Ahumada, S.; Silva-Sanchez, J. Metallo-beta-lactamase gene bla(IMP-15) in a class 1 integron, In95, from Pseudomonas aeruginosa clinical isolates from a hospital in Mexico (2008), Antimicrob. Agents Chemother., 52, 2943-2946.
[Li 2008] Li, H.; Toleman, M.A.; Bennett, P.M.; Jones, R.N.; Walsh, T.R. Complete Sequence of p07-406, a 24,179-base-pair plasmid harboring the blaVIM-7 metallo-beta-lactamase gene in a Pseudomonas aeruginosa isolate from the United States (2008), Antimicrob. Agents Chemother., 52, 3099-3105.
[Juan 2008] Juan, C.; Beceiro, A.; Gutiérrez, O.; Albertí, S.; Garau, M.; Pérez, J.L.; Bou, G.; Oliver, A. Characterization of the new metallo-beta-lactamase VIM-13 and its integron-borne gene from a Pseudomonas aeruginosa clinical isolate in Spain (2008), Antimicrob. Agents Chemother., 52, 3589-3596.
[Takeda 2008] Takeda, S.; Nakai, T.; Ikeda, F.; Hatano, K. Overproduction of a metallo-beta-lactamase by a strong promoter causes high-level imipenem resistance in a clinical isolate of Pseudomonas aeruginosa (2008), Chemotherapy, 54, 181-187.
[Bedenic 2008] Bedenic, B.; Vranes, J.; Sviben, M.; Beader, N.; Kalenic, S. Postantibiotic and post-beta-lactamase inhibitor effect of carbapenems combined with EDTA against Pseudomonas aeruginosa strains producing VIM-metallo beta-lactamases (2008), Chemotherapy, 54, 188-193.
[Edalucci 2008] Edalucci, E.; Spinelli, R.; Dolzani, L.; Riccio, M.L.; Dubois, V.; Tonin, E.A.; Rossolini, G.M.; Lagatolla, C. Acquisition of different carbapenem resistance mechanisms by an epidemic clonal lineage of Pseudomonas aeruginosa (2008), Clin. Microbiol. Infect., 14, 88-90.
[Motoshima 2008] Motoshima, M.; Yanagihara, K.; Yamamoto, K.; Morinaga, Y.; Matsuda, J.; Sugahara, K.; Hirakata, Y.; Yamada, Y.; Kohno, S.; Kamihira, S. Quantitative detection of metallo-beta-lactamase of blaIMP-cluster-producing Pseudomonas aeruginosa by real-time polymerase chain reaction with melting curve analysis for rapid diagnosis and treatment of nosocomial infection (2008), Diagn. Microbiol. Infect. Dis., 61, 222-226.
[Pena 2008] Pena, A.; Donato, A.M.; Alves, A.F.; Leitใo, R.; Cardoso, O.M. Detection of Pseudomonas aeruginosa producing metallo-beta-lactamase VIM-2 in a central hospital from Portugal (2008), Eur. J. Clin. Microbiol. Infect. Dis., 27, 1269-1271.
[Cardoso 2008] Cardoso, O.; Alves, A.F.; Leitao, R. Metallo-beta-lactamase VIM-2 in Pseudomonas aeruginosa isolates from a cystic fibrosis patient (2008), Int. J. Antimicrob. Agents, 31, 375-379.
[Chao 2008] Chao, Z.; Xiao-Feng, W.; Dan-Hong, S.; Jin-Ping, Y.; Nan-Shan, Z. Outbreak of Pseudomonas aeruginosa producing IMP-9-type metallo-beta-lactamase in Guangzhou, China (2008), Int. J. Antimicrob. Agents, 32, 363-365.
[Miyajima 2008] Miyajima, Y.; Hiramatsu, K.; Mizukami, E.; Morinaga, R.; Ishii, H.; Shirai, R.; Kishi, K.; Tokimatsu, I.; Saikawa, T.; Kadota, J. In vitro and in vivo potency of polymyxin B against IMP-type metallo-beta-lactamase-producing Pseudomonas aeruginosa (2008), Int. J. Antimicrob. Agents, 32, 437-440.
[Koh 2008] Koh, T.H.; Yamaguchi, K.; Ishii, Y. Characterisation of the metallo-beta-lactamase VIM-6 and its genetic support (2008), Int. J. Antimicrob. Agents, 32, 446-449.
[Yakupogullari 2008] Yakupogullari, Y.; Poirel, L.; Bernabeu, S.; Kizirgil, A.; Nordmann, P. Multidrug-resistant Pseudomonas aeruginosa isolate co-expressing extended-spectrum beta-lactamase PER-1 and metallo-beta-lactamase VIM-2 from Turkey (2008), J. Antimicrob. Chemother., 61, 221-222.
[Samuelsen 2008a] Samuelsen, O.; Buar๘, L.; Giske, C.G.; Simonsen, G.S.; Aasnaes, B.; Sundsfjord, A. Evaluation of phenotypic tests for the detection of metallo-beta-lactamase-producing Pseudomonas aeruginosa in a low prevalence country (2008), J. Antimicrob. Chemother., 61, 827-830.
[Dubois 2008] Dubois, V.; Arpin, C.; Dupart, V.; Scavelli, A.; Coulange, L.; Andr้, C.; Fischer, I.; Grobost, F.; Brochet, J.P.; Lagrange, I.; Dutilh, B.; Jullin, J.; Noury, P.; Larribet, G.; Quentin, C. Beta-lactam and aminoglycoside resistance rates and mechanisms among Pseudomonas aeruginosa in French general practice (community and private healthcare centres) (2008), J. Antimicrob. Chemother., 62, 316-323.
[Picao 2008] Picao, R.C.; Andrade, S.S.; Nicoletti, A.G.; Campana, E.H.; Moraes, G.C.; Mendes, R.E.; Gales, A.C. Metallo-beta-Lactamase detection: comparative evaluation of double-disk synergy versus combined disk tests for IMP, GIM, SIM, SPM or VIM-producing isolates (2008), J. Clin. Microbiol., 46, 2028-2037.
[Cheng 2008] Cheng, X.; Wang, P.; Wang, Y.; Zhang, H.; Tao, C.; Yang, W.; Liu, M.; Jia, W. Identification and distribution of the clinical isolates of imipenem-resistant Pseudomonas aeruginosa carrying metallo-beta-lactamase and/or class 1 integron genes (2008), J. Huazhong Univ. Sci. Technol. Med. Sci., 28, 235-238.
[Tsuchimochi 2008] Tsuchimochi, N.; Takuma, T.; Shimono, N.; Nagasaki, Y.; Uchida, Y.; Harada, M. Antimicrobial susceptibility and molecular epidemiological analysis of clinical strains of Pseudomonas aeruginosa (2008), J. Infect. Chemother., 14, 99-104.
[Garcia-Saez 2008] Garcia-Saez, I.; Docquier, J.D.; Rossolini, G.M.; Dideberg, O. The three-dimensional structure of VIM-2, a Zn-beta-lactamase from Pseudomonas aeruginosa in its reduced and oxidised form (2008), J. Mol. Biol., 375, 604-611.
[Kalai Blagui 2008a] Kalai Blagui, S.; Achour, W.; Abdeladhim, A.; Ben Hassen, A. Identification of SHV-type extended spectrum beta-lactamase genes in Pseudomonas aeruginosa by PCR-restriction fragment length polymorphism and insertion site restriction-PCR. (2008), Pathol. Biol., 57, 420-424.
[Sevillano 2008] Sevillano, E.; Gallego, L.; Garcํa-Lobo, J.M. First detection of the OXA-40 carbapenemase in P. aeruginosa isolates, located on a plasmid also found in A. baumannii (2008), Pathol. Biol., 57, 493-495.
[Kalai Blagui 2008b] Kalai Blagui, S.; Achour, W.; Bejaoui, M.; Abdeladhim, A.; Ben Hassen, A. Detection of SHV-1 beta-lactamase in Pseudomonas aeruginosa strains by genetic methods (2008), Pathol. Biol., 57, e73-e75.
[Hu 2008b] Hu, R.; Huang, K.; Wu, L.; Hsiao, Y.; Yang, T. Induction of L1 and L2 beta -lactamases of Stenotrophomonas maltophilia (2008), Antimicrob. Agents Chemother., 52, 1198-1200.
[Stoczko 2008] Stoczko, M.; Frere, J.; Rossolini, G.M.; Docquier, J. Functional diversity among metallo-beta -lactamases: characterization of the CAR-1 enzyme of Erwinia carotovora (2008), Antimicrob. Agents Chemother., 52, 2473-2479.
[Samuelsen 2008b] Samuelsen, O.; Castanheira, M.; Walsh, T.R.; Spencer, J. Kinetic characterization of VIM-7, a divergent member of the VIM metallo-beta -lactamase family (2008), Antimicrob. Agents Chemother., 52, 2905-2908.
[Sekiguchi 2008] Sekiguchi, J.; Morita, K.; Kitao, T.; Watanabe, N.; Okazaki, M.; Miyoshi-Akiyama, T.; Kanamori, M.; Kirikae, T. KHM-1, a novel plasmid-mediated metallo-beta -lactamase from a Citrobacter freundii clinical isolate (2008), Antimicrob. Agents Chemother., 52, 4194-4197.
[Poirel 2009] Poirel, L.; Rodriguez-Martinez, J.; Plesiat, P.; Nordmann, P. Naturally occurring class A beta -lactamases from the Burkholderia cepacia complex (2009), Antimicrob. Agents Chemother., 53, 876-882.
[Leonard 2008] Leonard, D.A.; Hujer, A.M.; Smith, B.A.; Schneider, K.D.; Bethel, C.R.; Hujer, K.M.; Bonomo, R.A. The role of OXA-1 beta -lactamase Asp66 in the stabilization of the active-site carbamate group and in substrate turnover (2008), Biochem. J., 410, 455-462.
[Bebrone 2008] Bebrone, C.; Anne, C.; Kerff, F.; Garau, G.; De Vriendt, K.; Lantin, R.; Devreese, B.; Van Beeumen, J.; Dideberg, O.; Frere, J.; Galleni, M. Mutational analysis of the zinc- and substrate-binding sites in the CphA metallo-beta -lactamase from Aeromonas hydrophila (2008), Biochem. J., 414, 151-159.
[Pelto 2008] Pelto, R.B.; Pratt, R.F. Kinetics and mechanism of inhibition of a serine beta -lactamase by O-aryloxycarbonyl hydroxamates (2008), Biochemistry, 47, 12037-12046.
[Adediran 2008] Adediran, S.A.; Pratt, R.F. Inhibition of serine beta -lactamases by vanadate-catechol complexes (2008), Biochemistry, 47, 9467-9474.
[Hu 2009a] Hu, Z.; Spadafora, L.J.; Hajdin, C.E.; Bennett, B.; Crowder, M.W. Structure and mechanism of copper- and nickel-substituted analogues of metallo-beta -lactamase L1 (2009), Biochemistry, 48, 2981-2989.
[Perumal 2008] Perumal, S.K.; Adediran, S.A.; Pratt, R.F. beta -Ketophosphonates as beta -lactamase inhibitors: Intramolecular cooperativity between the hydrophobic subsites of a class D beta -lactamase (2008), Bioorg. Med. Chem., 16, 6987-6994.
[Wang 2008] Wang, Q.; Cheng, J.; Chen, Y.; Ye, Y.; Li, J.; Zhang, X. Characterization of a novel AmpC-type plasmid-mediated beta -lactamase from an Escherichia coli strain isolated in China (2008), Curr. Microbiol., 57, 558-563.
[Hu 2008c] Hu, Z.; Periyannan, G.; Bennett, B.; Crowder, M.W. Role of the Zn1 and Zn2 sites in Metallo-beta -lactamase L1 (2008), J. Am. Chem. Soc., 130, 14207-14216.
[Llarrull 2008] Llarrull, L.I.; Tioni, M.F.; Vila, A.J. Metal Content and Localization during Turnover in B. cereus Metallo-beta -lactamase (2008), J. Am. Chem. Soc., 130, 15842-15851.
[Sharma 2008] Sharma, N.; Hu, Z.; Crowder, M.W.; Bennett, B. Conformational changes in the metallo-beta -lactamase ImiS during the catalytic reaction: An EPR spectrokinetic study of Co(II)-spin label interactions (2008), J. Am. Chem. Soc., 130, 8215-8222.
[Badarau 2008] Badarau, A.; Page, M.I. Loss of enzyme activity during turnover of the Bacillus cereus beta -lactamase catalyzed hydrolysis of beta -lactams due to loss of zinc ion (2008), J. Biol. Inorg. Chem., 13, 919-928.
[Drawz 2010] Drawz, S.M.; Bethel, C.R.; Doppalapudi, V.R.; Sheri, A.; Pagadala, S.R.; Hujer, A.M.; Skalweit, M.J.; Anderson, V.E.; Chen, S.G.; Buynak, J.D.; Bonomo, R.A. Penicillin sulfone inhibitors of class D beta-lactamases (2010), Antimicrob. Agents Chemother., 54, 1414-1424.
[Papp-Wallace 2010] Papp-Wallace, K.M.; Taracila, M.; Hornick, J.M.; Hujer, A.M.; Hujer, K.M.; Distler, A.M.; Endimiani, A.; Bonomo, R.A. Substrate selectivity and a novel role in inhibitor discrimination by residue 237 in the KPC-2 beta-lactamase (2010), Antimicrob. Agents Chemother., 54, 2867-2877.
[Doublet 2010] Doublet, B.; Robin, F.; Casin, I.; Fabre, L.; Le Fleche, A.; Bonnet, R.; Weill, F.X. Molecular and biochemical characterization of the natural chromosome-encoded class A beta-lactamase from Pseudomonas luteola (2010), Antimicrob. Agents Chemother., 54, 45-51.
[Schneider 2009] Schneider, K.D.; Karpen, M.E.; Bonomo, R.A.; Leonard, D.A.; Powers, R.A. The 1.4 A crystal structure of the class D beta-lactamase OXA-1 complexed with doripenem (2009), Biochemistry, 48, 11840-11847.
[Hanes 2009] Hanes, M.S.; Jude, K.M.; Berger, J.M.; Bonomo, R.A.; Handel, T.M. Structural and biochemical characterization of the interaction between KPC-2 beta-lactamase and beta-lactamase inhibitor protein (2009), Biochemistry, 48, 9185-9193.
[Ganta 2009] Ganta, S.R.; Perumal, S.; Pagadala, S.R.; Samuelsen, O.; Spencer, J.; Pratt, R.F.; Buynak, J.D. Approaches to the simultaneous inactivation of metallo- and serine-beta-lactamases (2009), Bioorg. Med. Chem. Lett., 19, 1618-1622.
[Docquier 2009] Docquier, J.D.; Calderone, V.; De Luca, F.; Benvenuti, M.; Giuliani, F.; Bellucci, L.; Tafi, A.; Nordmann, P.; Botta, M.; Rossolini, G.M.; Mangani, S. Crystal structure of the OXA-48 beta-lactamase reveals mechanistic diversity among class D carbapenemases (2009), Chem. Biol., 16, 540-547.
[Hu 2009b] Hu, R.M.; Chiang, K.H.; Chang, Y.C.; Yang, T.C. Characterization of the charge variants of L2 beta-lactamase in Stenotrophomonas maltophilia (2009), J. Med. Microbiol., 58, 318-321.
[Fonseca 2011] Fonseca, F.; Arthur, C.J.; Bromley, E.H.; Samyn, B.; Moerman, P.; Saavedra, M.J.; Correia, A.; Spencer, J. Biochemical characterization of Sfh-I, a subclass B2 metallo-beta-lactamase from Serratia fonticola UTAD54 (2011), Antimicrob. Agents Chemother., 55, 5392-5395.
[Bonnin 2012] Bonnin, R.A.; Ocampo-Sosa, A.A.; Poirel, L.; Guet-Revillet, H.; Nordmann, P. Biochemical and genetic characterization of carbapenem-hydrolyzing beta-lactamase OXA-229 from Acinetobacter bereziniae (2012), Antimicrob. Agents Chemother., 56, 3923-3927.
[Pelto 2010] Pelto, R.B.; Pratt, R.F. Serendipitous discovery of alpha-hydroxyalkyl esters as beta-lactamase substrates (2010), Biochemistry, 49, 10496-10506.
[Tan 2010] Tan, Q.; Ogawa, A.M.; Painter, R.E.; Park, Y.W.; Young, K.; DiNinno, F.P. 4,7-Dichloro benzothien-2-yl sulfonylaminomethyl boronic acid: first boronic acid-derived beta-lactamase inhibitor with class A, C, and D activity (2010), Bioorg. Med. Chem. Lett., 20, 2622-2624.
[Wong 2011] Wong, W.T.; Chan, K.C.; So, P.K.; Yap, H.K.; Chung, W.H.; Leung, Y.C.; Wong, K.Y.; Zhao, Y. Increased structural flexibility at the active site of a fluorophore-conjugated beta-lactamase distinctively impacts its binding toward diverse cephalosporin antibiotics (2011), J. Biol. Chem., 286, 31771-31780.
[Yi 2012] Yi, H.; Cho, K.H.; Cho, Y.S.; Kim, K.; Nierman, W.C.; Kim, H.S. Twelve Positions in a beta-lactamase that can expand its substrate spectrum with a single amino acid substitution (2012), PLoS ONE, 7, e37585.
[Oguri 2014] Oguri, T.; Furuyama, T.; Okuno, T.; Ishii, Y.; Tateda, K.; Bonomo, R.A.; Shimizu-Ibuka, A. Crystal structure of Mox-1, a unique plasmid-mediated class C beta-lactamase with hydrolytic activity towards moxalactam (2014), Antimicrob. Agents Chemother., 58, 3914-3920.
[Ruggiero 2014] Ruggiero, M.; Kerff, F.; Herman, R.; Sapunaric, F.; Galleni, M.; Gutkind, G.; Charlier, P.; Sauvage, E.; Power, P. Crystal structure of the extended-spectrum beta-lactamase PER-2 and insights into the role of specific residues in the interaction with beta-lactams and beta-lactamase inhibitors (2014), Antimicrob. Agents Chemother., 58, 5994-6002.
[Hwang 2014] Hwang, J.; Cho, K.H.; Song, H.; Yi, H.; Kim, H.S. Deletion mutations conferring substrate spectrum extension in the class A beta-lactamase (2014), Antimicrob. Agents Chemother., 58, 6265-6269.
[Borgianni 2015] Borgianni, L.; De Luca, F.; Thaller, M.C.; Chong, Y.; Rossolini, G.M.; Docquier, J.D. Biochemical characterization of the POM-1 metallo-beta-lactamase from Pseudomonas otitidis (2015), Antimicrob. Agents Chemother., 59, 1755-1758.
[Aitha 2014] Aitha, M.; Marts, A.R.; Bergstrom, A.; Moeller, A.J.; Moritz, L.; Turner, L.; Nix, J.C.; Bonomo, R.A.; Page, R.C.; Tierney, D.L.; Crowder, M.W. Biochemical, mechanistic, and spectroscopic characterization of metallo-beta-lactamase VIM-2 (2014), Biochemistry, 53, 7321-7331.
[Zhang 2014] Zhang, Y.L.; Yang, K.W.; Zhou, Y.J.; LaCuran, A.E.; Oelschlaeger, P.; Crowder, M.W. Diaryl-substituted azolylthioacetamides: Inhibitor discovery of New Delhi metallo-beta-lactamase-1 (NDM-1) (2014), ChemMedChem, 9, 2445-2448.
[Makena 2015] Makena, A.; Brem, J.; Pfeffer, I.; Geffen, R.E.; Wilkins, S.E.; Tarhonskaya, H.; Flashman, E.; Phee, L.M.; Wareham, D.W.; Schofield, C.J. Biochemical characterization of New Delhi metallo-beta-lactamase variants reveals differences in protein stability (2015), J. Antimicrob. Chemother., 70, 463-469.
[Kristiansen 2015] Kristiansen, A.; Grgic, M.; Altermark, B.; Leiros, I. Properties and distribution of a metallo-beta-lactamase (ALI-1) from the fish pathogen Aliivibrio salmonicida LFI1238 (2015), J. Antimicrob. Chemother., 70, 766-772.
[Che 2014] Che, T.; Bethel, C.R.; Pusztai-Carey, M.; Bonomo, R.A.; Carey, P.R. The different inhibition mechanisms of OXA-1 and OXA-24 beta-lactamases are determined by the stability of active site carboxylated lysine (2014), J. Biol. Chem., 289, 6152-6164.
[Khan 2014] Khan, A.; Faheem, M.; Danishuddin, M.; Khan, A.U. Evaluation of inhibitory action of novel non beta-lactam inhibitor against Klebsiella pneumoniae carbapenemase (KPC-2) (2014), PLoS ONE, 9, e108246.
[Cha 2016] Cha, S.S.; An, Y.J. Crystal structure of EstSRT1, a family VIII carboxylesterase displaying hydrolytic activity toward oxyimino cephalosporins (2016), Biochem. Biophys. Res. Commun., 478, 818-824 .
[Kusada 2017] Kusada, H.; Tamaki, H.; Kamagata, Y.; Hanada, S.; Kimura, N. A novel quorum-quenching N-acylhomoserine lactone acylase from Acidovorax sp. strain MR-S7 mediates antibiotic resistance (2017), Appl. Environ. Microbiol., 83, e00080-17 .
[Gangadharappa 2019] Gangadharappa, B.S.; Sharath, R.; Revanasiddappa, P.D.; Chandramohan, V.; Balasubramaniam, M.; Vardhineni, T.P. Structural insights of metallo-beta-lactamase revealed an effective way of inhibition of enzyme by natural inhibitors (2019), J. Biomol. Struct. Dyn., 38, 3757-3771 .
[Wei 2015] Wei, D.D.; Wan, L.G.; Yu, Y.; Xu, Q.F.; Deng, Q.; Cao, X.W.; Liu, Y. Characterization of extended-spectrum beta-lactamase, carbapenemase, and plasmid quinolone determinants in Klebsiella pneumoniae isolates carrying distinct types of 16S rRNA methylase genes, and their association with mobile genetic elements (2015), Microb. Drug Resist., 21, 186-193 .
[Bansal 2017] Bansal, A.; Kar, D.; Pandey, S.D.; Matcha, A.; Kumar, N.G.; Nathan, S.; Ghosh, A.S. A tyrosine residue along with a glutamic acid of the omega-like loop governs the beta-lactamase activity of MSMEG_4455 in Mycobacterium smegmatis (2017), Protein J., 36, 220-227 .